Caption: Mechanisms of mitochondrial stress in DILI. ATP production by the mitochondria is central to cell function and can be compromised by a range of drugs. Some drugs induce mitochondrial DNA damage limiting the production of proteins required for ATP synthesis by the electron transport chain. Acidic drugs and cationic amphiphilic compounds can decrease the mitochondrial membrane potential. Acidic drugs can disrupt proton movement by cycling between the intermembrane space and the mitochondrial matrix, where they alternately release and acquire protons (H +), effectively uncoupling this process. Cationic amphiphilic compounds can cross the inner mitochondrial membrane due to the membrane potential even if they become protonated and positively charged in the intermembrane space. Once inside the mitochondrial matrix, the drug and the associated proton become trapped, leading to an accumulation. Decreased membrane potential and severe uncoupling can result in lowered ATP production. The MPTPs are also important for upholding membrane integrity. These pores can open upon stimuli such as drug induced ROS formation and drug-induced JNK and Bax activation. This can either lead to lower ATP production stressing the cell, or cause release of cytochrome c, which activates Caspase 3 and 9 in a pathway leading to apoptotic cell death. Apart from the mitochondrial membrane, mitochondrial stress can be induced by lipid accumulation. Some drugs have been shown to inhibit β-oxidation limiting the cells ability to catabolize lipids, resulting in steatosis. DILI: Drug Induced Liver Injury, MPTP: Mitochondrial Permeability Transition Pores, ROS: Reactive Oxygen Species, JNK: c-Jun N-terminal Kinase, Bax: BCL2 associated X, Cyt C: Cytochrome C, NADH: Nicotinamide Amine Dinucleotide Hydrogen, GSH: Glutathione. Created in BioRender. Lykkesfeldt, J. (2025) https://BioRender.com/hkplad5s
Paper: Mechanisms of drug induced liver injury. J. Skat-Rørdam, et al. Cell Mol Life Sci. 2025 Dec;82(1). PMC12106265, F2
Pathway figure: Mitochondrial stress in DILI
